Lysidine-tRNA-Ile2 (cpd27428) in ModelSEED biochemistry

formula C15H24N5O12P2R2, charge -1; SMILES *OP(=O)([O-])OC[C@H]1O[C@@H](n2ccc(=N)[nH+]c2NCCCC[C@H]([NH3+])C(=O)[O-])[C@H](O)[C@@H]1OP(=O)([O-])O*

Synonyms: a [tRNAIle2]-lysidine34; a [tRNAIle2]-N6-(4-amino-1-beta-D-ribofuranosylpyrimidin-2-ylidene)-L-lysine34; a lysidine34 in tRNAIle2

MetaCyc Lysidine-tRNA-Ile2

Formed in:
- ATP + L-Lysine + tRNA-Ile2 <=> PPi + AMP + 2 H+ + Lysidine-tRNA-Ile2 (rxn23756, EC 6.3.4.19)
- ATP + L-Lysine + 16S-rRNA-cytidine1402 <=> PPi + AMP + H+ + Lysidine-tRNA-Ile2 (rxn41261, EC 6.3.4.19)